perfluorobutane
Homo sapiens, Comparative Toxicogenomics Database, MeSH C108042

Perfluorobutane results in increased expression of mRNA:
- ANGPTL4, CPT1A, CYP2B6, PANK1, PLIN2, PPARD (PMID 23567314)

Perfluorobutane affects the expression of mRNA:
- APOA2, HADHA (PMID 23567314)

Perfluorobutane binds to protein:
- PPARG (PMID 24998974)
